Diacylglycerol-Prolipoproteins (cpd26960) in ModelSEED biochemistry

formula C8H11NO5R3S, charge 1; SMILES *C(=O)OC[C@H](CSC[C@H]([NH3+])C(*)=O)OC(*)=O

Synonyms: N-terminal S-1,2-diacyl-sn-glyceryl-L-cysteine; an (S-diacyl-sn-glyceryl)-L-cysteinyl-[apolipoprotein]

MetaCyc Diacylglycerol-Prolipoproteins; ChEBI 140656

Formed in:
- L-1-PHOSPHATIDYL-GLYCEROL + Prolipoproteins <=> DL-Glyceryl 1-phosphate + Diacylglycerol-Prolipoproteins (rxn25995)
- H2O + a [prolipoprotein]-S-1,2-diacyl-sn-glyceryl-L-cysteine <=> Diacylglycerol-Prolipoproteins + Lipoprotein-signal-peptide (rxn47893, EC 3.4.23.36)
Consumed in:
- Diacylglycerol-Prolipoproteins + Phospholipids <=> Lysophospholipids + EG10544-MONOMER (rxn28782)
- Diacylglycerol-Prolipoproteins + L-1-PHOSPHATIDYL-ETHANOLAMINE <=> H+ + 2-ACYL-GPE + a-mature-triacylated-lipoprotein (rxn44381, EC 2.3.1.269)
- Diacylglycerol-Prolipoproteins + Phosphoglycerides <=> H+ + 1-Lyso-phospholipids + a-mature-triacylated-lipoprotein (rxn47280)
- Diacylglycerol-Prolipoproteins <=> H+ + Lyso-Form-Lipoprotein-Cysteine (rxn48072, EC 5.4.1.M2)